Caption: The α-R moiety is indicated with grey boxes. Abbreviations: CobT, nicotinate mononucleotide:5,6-dimethylbenzimidazole phosphoribosyltransferase; CobS, adenosylcobalamin-phosphate synthase; CobC, adenosylcobalamin-phosphate phosphatase; NaMN, nicotinate mononucleotide; Ado, 5′-deoxyadenosine; P, phosphate; GDP, guanosine diphosphate.
Paper: A New Pathway for the Synthesis of α-Ribazole-Phosphate in Listeria innocua. Michael J. Gray, et al. Mol Microbiol. ;77(6):1429-1438. PMC2948856, F1
Pathway figure: A New Pathway for the Synthesis of Alpha-Ribazole-Phosphate in Listeria innocua
